# Cytochrome b (gene CYTB, UniProt Q45MZ7, BMDBP01442)

Organism: Bos taurus
Type: enzyme
General function: Energy production and conversion
Specific function: Component of the ubiquinol-cytochrome c reductase complex (complex III or cytochrome b-c1 complex) that is part of the mitochondrial respiratory chain. The b-c1 complex mediates electron transfer from ubiquinol to cytochrome c. Contributes to the generation of a proton gradient across the mitochondrial membrane that is then used for ATP synthesis.

## Associated metabolites
Heme